# RAB4A
Organism: Homo sapiens
Identifier: P20338
Protein name: Ras-related protein Rab-4A

Regulation collected from pathway and interaction resources:
1. CDK1 (Cyclin-dependent kinase 1) acts on RAB4A [HPRD, PhosphoPoint, PhosphoSite, dbPTM, iPTMnet, phosphoELM; PMID 1425574, 93049188, 24404161]
2. MAPK3 (Mitogen-activated protein kinase 3) acts on RAB4A [HPRD, PhosphoPoint; PMID 8112321]
3. NDRG1 (Protein NDRG1) activates RAB4A [SIGNOR; PMID 17786215]
4. PRKCA (Protein kinase C alpha type) activates RAB4A [NetworKIN, Wang; PMID 17570479]
5. PRKCI (Protein kinase C iota type) acts on RAB4A [HPRD, PhosphoPoint; PMID 12832475]
6. Signalling regulators without a cited paper, each acts on RAB4A: CDK10, CDK11B, CDK12, CDK13, CDK16, CDK17, CDK18, CDK19, CDK2, CDK20, CDK3, CDK4, CDK5, CDK6, CDK7, CDK8, CDK9 [HPRD, PhosphoSite, phosphoELM]
7. FOXP3 (Forkhead box protein P3) regulates transcription of RAB4A [HTRIdb; PMID 20554955]
8. Phosphorylation at Ser204 by CDK1 [HPRD, KEA, PhosphoSite, phosphoELM; PMID 1425574, 93049188]; CDK2 [HPRD, PhosphoSite, phosphoELM]; CDK3 [HPRD, PhosphoSite, phosphoELM]; CDK5 [HPRD, PhosphoSite, phosphoELM]; CDK10 [HPRD, PhosphoSite, phosphoELM]; CDK4 [HPRD, PhosphoSite, phosphoELM]; CDK6 [HPRD, PhosphoSite, phosphoELM]; CDK7 [HPRD, PhosphoSite, phosphoELM]; CDK8 [HPRD, PhosphoSite, phosphoELM]; CDK19 [HPRD, PhosphoSite, phosphoELM]; CDK11B [HPRD, PhosphoSite, phosphoELM]; CDK9 [HPRD, PhosphoSite, phosphoELM]; CDK13 [HPRD, PhosphoSite, phosphoELM]; CDK12 [HPRD, PhosphoSite, phosphoELM]; CDK16 [HPRD, PhosphoSite, phosphoELM]; CDK17 [HPRD, PhosphoSite, phosphoELM]; CDK18 [HPRD, PhosphoSite, phosphoELM]; CDK20 [HPRD, PhosphoSite, phosphoELM]
9. Binding partners, no direction known: APBB3 [HPRD, SPIKE; PMID 16169070]; CD2AP [HPRD, Lit-BM-17; PMID 12559036]; EXOC5 [HuRI, IntAct; PMID 25416956, 32296183]; GDI1 [HINT, IntAct; PMID 19570034, 26496610, 33961781, 35271311]; GDI2 [HINT, HPRD, IntAct, SPIKE; PMID 10512627, 19570034, 33961781, 35271311, 16189514]; HACE1 [BioGRID, HINT, HuRI; PMID 21988917]; PIN1 [HPRD, SPIKE; PMID 10888662, 16713569]; RAB11FIP1 [HPRD, Lit-BM-17; PMID 11786538]; RABAC1 [HPRD, SPIKE; PMID 10329441, 16189514]; RABEP1 [HINT, HPRD, HuRI, Lit-BM-17, Wang; PMID 10720461, 26430212, 9524117, 11788822]; RABGEF1 [HPRD, SPIKE; PMID 11788822, 16189514]; RBSN [HINT, HPRD, HuRI, IntAct, KEGG, Lit-BM-17, Wang; PMID 16034420, 29997244, 11788822, 32296183]; SOD2 [HPRD, SPIKE; PMID 123234, 16169070]; STX4 [HPRD, SPIKE; PMID 11063739, 16189514]; TP53 [HPRD, SPIKE; PMID 16169070, 16713569]

Intercellular roles and location: intracellular